ceramide phosphoethanolamine biosynthesis

Source: MetaCyc pathway diagram

Processes:
1. CDP-ethanolamine + a sphingosine ceramide => H+ + a sphingoethanolamine + CMP
   catalysed by: dCCS4 [Golgi lumen]

Identifier: PWY-7404
